Organism: Rattus norvegicus
Source: UbiBrowser, known E3 ligase substrates

Substrates (1):
- Chek1 (checkpoint kinase 1): PMID 22199232

E3 family: F-box
E3 ubiquitin ligase: Fbxo6 (F-box protein 6)
